Target: Sodium/hydrogen exchanger 5
Class: transporter
Family: SLC9 family of sodium/hydrogen exchangers
Genes: human SLC9A5; mouse Slc9a5; rat Slc9a5

Ligands:
1. Approved drug: amiloride (inhibitor, inhibition; pKi 4.7; human; PMID 12832126)